S-methyl-5'-thioadenosine phosphorylase
Rhea reaction RHEA:11852

Enzyme classification: EC 2.4.2.28, S-methyl-5'-thioadenosine phosphorylase
Equation: S-methyl-5'-thioadenosine + phosphate = 5-(methylsulfanyl)-alpha-D-ribose 1-phosphate + adenine
Participants:
- S-methyl-5'-thioadenosine [5'-S-methyl-5'-thioadenosine]: CHEBI:17509; formula C11H15N5O3S, charge 0; SMILES CSC[C@H]1O[C@@H](n2cnc3c(N)ncnc32)[C@H](O)[C@@H]1O
- phosphate [hydrogenphosphate]: CHEBI:43474; formula HO4P, charge -2; SMILES O=P([O-])([O-])O
- 5-(methylsulfanyl)-alpha-D-ribose 1-phosphate [S-methyl-5-thio-α-D-ribose 1-phosphate(2−)]: CHEBI:58533; formula C6H11O7PS, charge -2; SMILES CSC[C@H]1O[C@H](OP(=O)([O-])[O-])[C@H](O)[C@@H]1O
- adenine: CHEBI:16708; formula C5H5N5, charge 0; SMILES Nc1ncnc2[nH]cnc12
Reaction SMILES (left to right): CSC[C@H]1O[C@@H](N2C=NC3=C2N=CN=C3N)[C@H](O)[C@@H]1O.O=P([O-])([O-])O>>CSC[C@H]1O[C@H](OP(=O)([O-])[O-])[C@H](O)[C@@H]1O.NC1=C2N=CNC2=NC=N1
Status: approved, chemically balanced.
Gene Ontology function: GO:0017061 S-methyl-5-thioadenosine phosphorylase activity
Cross-references: MetaCyc 5-METHYLTHIOADENOSINE-PHOSPHORYLASE-RXN; Reactome R-HSA-1237160.3; KEGG R01402

Enzymes curated in Swiss-Prot (65 proteins, 61 organisms):
- Bos taurus (Bovine): MTAP, S-methyl-5'-thioadenosine phosphorylase (Q3MHF7; physiological direction left-to-right; experimental; PMID:2108157)
- Escherichia coli (strain K12): pgeF, Peptidoglycan editing factor PgeF (P33644; experimental; PMID:31978345)
- Geobacillus stearothermophilus (strain DSM 13240 / CIP 106956 / 10): pgeF, Peptidoglycan editing factor PgeF (P84138; experimental; PMID:31978345)
- Homo sapiens (Human): MTAP, S-methyl-5'-thioadenosine phosphorylase (Q13126; physiological direction left-to-right; experimental; PMID:10404592, PMID:3091600, PMID:8687427); LACC1, Purine nucleoside phosphorylase LACC1 (Q8IV20; physiological direction left-to-right; experimental; PMID:31978345)
- Mus musculus (Mouse): Lacc1, Purine nucleoside phosphorylase LACC1 (Q8BZT9; physiological direction left-to-right; by similarity); Mtap, S-methyl-5'-thioadenosine phosphorylase (Q9CQ65; physiological direction left-to-right; experimental; PMID:12824877)
- Mycobacterium tuberculosis (strain ATCC 25618 / H37Rv): mtnP, S-methyl-5'-thioadenosine phosphorylase (O06401; experimental; PMID:22225784)
- Rhodospirillum rubrum (strain ATCC 11170 / ATH 1.1.1 / DSM 467 / LMG 4362 / NCIMB 8255 / S1): mtnP, S-methyl-5'-thioadenosine phosphorylase (Q2RXH9; physiological direction left-to-right; experimental; PMID:23042035, PMID:31950558)
- Saccharolobus solfataricus (strain ATCC 35092 / DSM 1617 / JCM 11322 / P2) (Sulfolobus solfataricus): SSO2706, Purine nucleoside phosphorylase (P50389; experimental; PMID:15819883, PMID:7929153); mtnP, S-methyl-5'-thioadenosine phosphorylase (Q97W94; by sequence model)
- Saccharomyces cerevisiae (strain ATCC 204508 / S288c) (Baker's yeast): MEU1, S-methyl-5'-thioadenosine phosphorylase (Q07938; physiological direction left-to-right; experimental; PMID:14506228)
- Aedes aegypti (Yellowfever mosquito) (Culex aegypti): AAEL012172, S-methyl-5'-thioadenosine phosphorylase (Q16MW6; physiological direction left-to-right; by sequence model)
- Aeropyrum pernix (strain ATCC 700893 / DSM 11879 / JCM 9820 / NBRC 100138 / K1): mtnP, S-methyl-5'-thioadenosine phosphorylase (Q9YAQ8; by sequence model)
- Ajellomyces capsulatus (strain G186AR / H82 / ATCC MYA-2454 / RMSCC 2432) (Darling's disease fungus) (Histoplasma capsulatum): HCBG_05904, S-methyl-5'-thioadenosine phosphorylase (C0NRX4; physiological direction left-to-right; by sequence model)
- Anopheles darlingi (Mosquito): AND_22863, S-methyl-5'-thioadenosine phosphorylase (E3XFR6; physiological direction left-to-right; by sequence model)
- Anopheles gambiae (African malaria mosquito): AGAP005129, S-methyl-5'-thioadenosine phosphorylase (Q7Q9N9; physiological direction left-to-right; by sequence model)
- Aspergillus fumigatus (strain ATCC MYA-4609 / CBS 101355 / FGSC A1100 / Af293) (Neosartorya fumigata): AFUA_6G08720, S-methyl-5'-thioadenosine phosphorylase (Q4WMU1; physiological direction left-to-right; by sequence model)
- Aspergillus nidulans (strain FGSC A4 / ATCC 38163 / CBS 112.46 / NRRL 194 / M139) (Emericella nidulans): AN10230, S-methyl-5'-thioadenosine phosphorylase (C8VP37; physiological direction left-to-right; by sequence model)
- Bradyrhizobium diazoefficiens (strain JCM 10833 / BCRC 13528 / IAM 13628 / NBRC 14792 / USDA 110): mtnP, S-methyl-5'-thioadenosine phosphorylase (Q89VT5; by sequence model)
- Caenorhabditis briggsae: CBG12968, S-methyl-5'-thioadenosine phosphorylase (A8XGS6; physiological direction left-to-right; by sequence model)
- Caenorhabditis elegans: B0228.7, S-methyl-5'-thioadenosine phosphorylase (Q09438; physiological direction left-to-right; by sequence model)
- Candida albicans (strain SC5314 / ATCC MYA-2876) (Yeast): MEU1, S-methyl-5'-thioadenosine phosphorylase (Q59ST1; physiological direction left-to-right; by sequence model)
- Candida albicans (strain WO-1) (Yeast): MEU1, S-methyl-5'-thioadenosine phosphorylase (C4YQD9; physiological direction left-to-right; by sequence model)
- Cenarchaeum symbiosum (strain A): mtnP, S-methyl-5'-thioadenosine phosphorylase (A0RVQ7; by sequence model)
- Cereibacter sphaeroides (strain ATCC 17023 / DSM 158 / JCM 6121 / CCUG 31486 / LMG 2827 / NBRC 12203 / NCIMB 8253 / ATH 2.4.1.) (Rhodobacter sphaeroides): mtnP, S-methyl-5'-thioadenosine phosphorylase (Q3J5E8; by sequence model)
- Chloroflexus aurantiacus (strain ATCC 29366 / DSM 635 / J-10-fl): mtnP, S-methyl-5'-thioadenosine phosphorylase (A9WAL0; by sequence model)
- Ciona intestinalis (Transparent sea squirt) (Ascidia intestinalis): S-methyl-5'-thioadenosine phosphorylase (F6X2V8; physiological direction left-to-right; by sequence model)
- Coprinopsis cinerea (strain Okayama-7 / 130 / ATCC MYA-4618 / FGSC 9003) (Inky cap fungus) (Hormographiella aspergillata): CC1G_06667, S-methyl-5'-thioadenosine phosphorylase (A8P7Y3; physiological direction left-to-right; by sequence model)
- Cryptococcus deneoformans (strain JEC21 / ATCC MYA-565) (Cryptococcus neoformans var. neoformans serotype D): CNA01530, S-methyl-5'-thioadenosine phosphorylase (Q5KPU2; physiological direction left-to-right; by sequence model)
- Danio rerio (Zebrafish) (Brachydanio rerio): mtap, S-methyl-5'-thioadenosine phosphorylase (Q7ZV22; physiological direction left-to-right; by sequence model)
- Drosophila melanogaster (Fruit fly): Mtap, S-methyl-5'-thioadenosine phosphorylase (Q9V813; physiological direction left-to-right; by sequence model)
- Drosophila pseudoobscura pseudoobscura (Fruit fly): GA18442, S-methyl-5'-thioadenosine phosphorylase (Q291H4; physiological direction left-to-right; by sequence model)
- Fusarium vanettenii (strain ATCC MYA-4622 / CBS 123669 / FGSC 9596 / NRRL 45880 / 77-13-4) (Fusarium solani subsp. pisi): NECHADRAFT_67177, S-methyl-5'-thioadenosine phosphorylase (C7YLQ3; physiological direction left-to-right; by sequence model)
- Geobacter sulfurreducens (strain ATCC 51573 / DSM 12127 / PCA): mtnP, S-methyl-5'-thioadenosine phosphorylase (Q74E52; by sequence model)
- Gloeobacter violaceus (strain ATCC 29082 / PCC 7421): mtnP, S-methyl-5'-thioadenosine phosphorylase (Q7NHW1; by sequence model)
- Hyperthermus butylicus (strain DSM 5456 / JCM 9403 / PLM1-5): mtnP, S-methyl-5'-thioadenosine phosphorylase (A2BIU4; by sequence model)
- Koribacter versatilis (strain Ellin345): mtnP, S-methyl-5'-thioadenosine phosphorylase (Q1INC3; by sequence model)
- Leptospira interrogans serogroup Icterohaemorrhagiae serovar Lai (strain 56601): mtnP, S-methyl-5'-thioadenosine phosphorylase (Q8CXR2; by sequence model)
- Leptospira interrogans serogroup Icterohaemorrhagiae serovar copenhageni (strain Fiocruz L1-130): mtnP, S-methyl-5'-thioadenosine phosphorylase (Q72LZ4; by sequence model)
- Macaca mulatta (Rhesus macaque): MTAP, S-methyl-5'-thioadenosine phosphorylase (F6RQL9; physiological direction left-to-right; by sequence model)
- Mycolicibacterium smegmatis (strain ATCC 700084 / mc(2)155) (Mycobacterium smegmatis): mtnP, S-methyl-5'-thioadenosine phosphorylase (A0QR54; by sequence model)
- Mycosarcoma maydis (Corn smut fungus) (Ustilago maydis): UMAG_10466, S-methyl-5'-thioadenosine phosphorylase (Q4PH43; physiological direction left-to-right; by sequence model)
- Nematostella vectensis (Starlet sea anemone): v1g214799, S-methyl-5'-thioadenosine phosphorylase (A7SN31; physiological direction left-to-right; by sequence model)
- Neurospora crassa (strain ATCC 24698 / 74-OR23-1A / CBS 708.71 / DSM 1257 / FGSC 987): NCU03963, S-methyl-5'-thioadenosine phosphorylase (Q7RZA5; physiological direction left-to-right; by sequence model)
- Nitrosopumilus maritimus (strain SCM1): mtnP, S-methyl-5'-thioadenosine phosphorylase (A9A3N5; by sequence model)
- Parastagonospora nodorum (strain SN15 / ATCC MYA-4574 / FGSC 10173) (Glume blotch fungus) (Phaeosphaeria nodorum): SNOG_12368, S-methyl-5'-thioadenosine phosphorylase (Q0U796; physiological direction left-to-right; by sequence model)
- Prochlorococcus marinus (strain SARG / CCMP1375 / SS120): mtnP, S-methyl-5'-thioadenosine phosphorylase (Q7VDN6; by sequence model)
- Puccinia graminis f. sp. tritici (strain CRL 75-36-700-3 / race SCCL) (Black stem rust fungus): PGTG_06407, S-methyl-5'-thioadenosine phosphorylase 2 (E3K7C1; physiological direction left-to-right; by sequence model); PGTG_06409, S-methyl-5'-thioadenosine phosphorylase 1 (E3K7C3; physiological direction left-to-right; by sequence model)
- Pyrobaculum aerophilum (strain ATCC 51768 / DSM 7523 / JCM 9630 / CIP 104966 / NBRC 100827 / IM2): mtnP, S-methyl-5'-thioadenosine phosphorylase (Q8ZTB2; by sequence model)
- Pyrococcus abyssi (strain GE5 / Orsay): mntP, S-methyl-5'-thioadenosine phosphorylase (Q9V2F1; by sequence model)
- Pyrococcus furiosus (strain ATCC 43587 / DSM 3638 / JCM 8422 / Vc1): mtnP, S-methyl-5'-thioadenosine phosphorylase (Q8U4Q8; by sequence model)
- Pyrococcus horikoshii (strain ATCC 700860 / DSM 12428 / JCM 9974 / NBRC 100139 / OT-3): mtnP, S-methyl-5'-thioadenosine phosphorylase (O57865; by sequence model)
- Schizosaccharomyces pombe (strain 972 / ATCC 24843) (Fission yeast): SPAC16C9.02c, S-methyl-5'-thioadenosine phosphorylase (Q09816; physiological direction left-to-right; by sequence model)
- Sclerotinia sclerotiorum (strain ATCC 18683 / 1980 / Ss-1) (White mold) (Whetzelinia sclerotiorum): SS1G_02233, S-methyl-5'-thioadenosine phosphorylase (A7EAA1; physiological direction left-to-right; by sequence model)
- Synechocystis sp. (strain ATCC 27184 / PCC 6803 / Kazusa): mtnP, S-methyl-5'-thioadenosine phosphorylase (P0DJF8; by sequence model)
- Synechocystis sp. (strain PCC 6803 / GT-S): mtnP, S-methyl-5'-thioadenosine phosphorylase (P0DJF9; by sequence model)
- Thermococcus kodakarensis (strain ATCC BAA-918 / JCM 12380 / KOD1) (Pyrococcus kodakaraensis (strain KOD1)): mtnP, S-methyl-5'-thioadenosine phosphorylase (Q5JEQ6; by sequence model)
- Thermofilum pendens (strain DSM 2475 / Hrk 5): mtnP, S-methyl-5'-thioadenosine phosphorylase (A1RXU2; by sequence model)
- Thermoplasma acidophilum (strain ATCC 25905 / DSM 1728 / JCM 9062 / NBRC 15155 / AMRC-C165): mtnP, S-methyl-5'-thioadenosine phosphorylase (Q9HL98; by sequence model)
- Thermosynechococcus vestitus (strain NIES-2133 / IAM M-273 / BP-1): mtnP, S-methyl-5'-thioadenosine phosphorylase (Q8DJE4; by sequence model)
- Tuber melanosporum (strain Mel28) (Perigord black truffle): GSTUM_00007013001, S-methyl-5'-thioadenosine phosphorylase (D5GFR0; physiological direction left-to-right; by sequence model)
- Xenopus tropicalis (Western clawed frog) (Silurana tropicalis): mtap, S-methyl-5'-thioadenosine phosphorylase (F6V515; physiological direction left-to-right; by sequence model)
- Yarrowia lipolytica (strain CLIB 122 / E 150) (Yeast) (Candida lipolytica): MEU1, S-methyl-5'-thioadenosine phosphorylase (Q6CES3; physiological direction left-to-right; by sequence model)

Literature: PMID:22225784, PMID:118001, PMID:415762, PMID:5378381
